FOS: innate immunity interactions
Curated in InnateDB. Organism: Homo sapiens.

- HDAC1 physically associates with FOS promoter (physical association; FOS DNA). chromatin immunoprecipitation assay, T cell, peripheral blood mononuclear cell, PMID 17056544
- STAT3 physically associates with FOS gene (physical association; FOS DNA). electrophoretic mobility supershift assay, glioblastoma cell line, PMID 15805299